Operon: glpF to glpK operon
Species: Bacillus subtilis 168
Database: SubtiWiki

Genes in order:
1. glpF (BSU_09280): glycerol facilitator
2. glpK (BSU_09290): glycerol kinase

Activated by: abrB
Repressed by: ccpA, resD
Antitermination: glpP
Sigma factor: sigA
